LIN37 (lin-37 homolog (C. elegans))
Signalling relations curated in SPIKE. Organism: Homo sapiens.

Interacts with: TEX11 (Y2H) [PMID 16189514]